MNXR206056: reaction in the MetaNetX namespace

Reaction: beta-D-mannose 6-phosphate (MNXM1103551) [side 1] + 2 phosphate (MNXM9) [side 2] = beta-D-mannose 6-phosphate (MNXM1103551) [side 2] + 2 phosphate (MNXM9) [side 1]
Mass and charge balanced. Transport between compartments.
Compounds:
- beta-D-mannose 6-phosphate (MNXM1103551; chebi:49728), C6H13O9P, charge 0, SMILES O=P(O)(O)OC[C@H]1O[C@@H](O)[C@@H](O)[C@@H](O)[C@@H]1O
- phosphate (MNXM9; chebi:43474), HO4P, charge -2, SMILES [H]OP(=O)([O-])[O-]

The same reaction in each source database:
- VMH MAN6Pt6_2: 2 hydrogenphosphate [cytosol] + D-Mannose 6-phosphate [extracellular] => D-Mannose 6-phosphate [cytosol] + 2 hydrogenphosphate [extracellular]
- VMH MAN6Pt6_2pp: 2 hydrogenphosphate [cytosol] + D-Mannose 6-phosphate [periplasm] => D-Mannose 6-phosphate [cytosol] + 2 hydrogenphosphate [periplasm]
